A drug

Properties
  Formula: C16H25NO4
  Exact mass: 295.1784
  Mol weight: 295.37

Efficacy
  Antiarrhythmic, beta1-Adrenergic receptor antagonist

Targets
  ADRB1

Pathways of the targets
  Neuroactive ligand-receptor interaction (hsa04080)
  Adrenergic signaling in cardiomyocytes (hsa04261)

Class
  Cardiovascular agent
  DG01466  Adrenergic receptor antagonist
  DG01464  beta-Adrenergic receptor antagonist (Beta blocker)
  DG01461  beta1-Adrenergic receptor antagonist
  DG01653  Antiarrhythmics
  DG01806  Class II antiarrhythmic agent

Name of this drug: Esmolol (INN)
KEGG drug D07916

Classification
  Anatomical Therapeutic Chemical (ATC) classification > C CARDIOVASCULAR SYSTEM > C07 BETA BLOCKING AGENTS > C07A BETA BLOCKING AGENTS > C07AB Beta blocking agents, selective > C07AB09 Esmolol
  Drug groups > Cardiovascular agent > DG01466  Adrenergic receptor antagonist > DG01464  beta-Adrenergic receptor antagonist (Beta blocker) > DG01461  beta1-Adrenergic receptor antagonist > DG00318  Esmolol
  Drug groups > Cardiovascular agent > DG01653  Antiarrhythmics > DG01806  Class II antiarrhythmic agent > DG00318  Esmolol
  Target-based classification of drugs > G Protein-coupled receptors > Rhodopsin family > Adrenaline > ADRB1

Comment
  Propranolol derivative
  Same as: C06980
  ATC code: C07AB09
  Chemical structure group: DG00318
  Product (DG00318): D00644<JP/US>

Cross-references
  CAS: 103598-03-4
  PubChem: 96024612
  LigandBox: D07916
